# CYC8 regulon (part 2 of 2)

Organism: Saccharomyces cerevisiae S288c
Source: YEASTRACT+
Targets: 4508 genes: 262 with DNA binding evidence, 4473 with expression evidence, 227 with both
Sign: positive means that the factor raises the gene's expression

MPC54, GAC1, DCI1, GSP2, YOR186W, THI72, PEX27, BFR1, PTP2, ODC2, HER1, MCP1, WTM2, WTM1, DFR1, HES1, YOR238W, DGA1, SRL1, OSW1, TPO4, MOD5, FSH3, HUA2, RDL1,
MPD1, YOR289W, YOR292C, MBF1, BUD7, MCH5, DGK1, SPS4, COT1, FAA1, PMT3, SNC2, PDR10, YOR338W, YOR343C, PYK2, PUT4, CIN1, MEK1, TFB6, SOG2, CIR2, PIP2, NDD1, ALD4,
GDH1, ATF1, AMF1, RDR1, FRE3, FIT2, FIT3, FRE5, PHR1, YOR387C, FDH1, YOR389W, HSP33, ERR1, PAU21, YRF1-7, PAU22, ERR2, HSP32, YPL278C, YPL277C, PBI1, ATP15, YPL264C, FUM1,
THI21, VIK1, ATG41, GAL4, YPL247C, IQG1, HSP82, USV1, GRE1, FMP40, PCL8, SAR1, THI6, TPK2, YIG1, CSM4, GUP2, POS5, UIP4, PPQ1, CUP9, TRE1, SPT14, OYE3, DAP1,
MRX4, PET20, PRM4, PEP4, RAD53, RRD2, KES1, FRK1, GIP3, ISU1, ODC1, HOS3, YPL113C, CQD1, SSU1, GLR1, YDC1, SEC16, YTA6, HTC1, ALD6, PDR12, SUR1, LEE1, MRX11,
SMA1, RMI1, ECM23, IRC15, HST2, NCR1, AEP3, LSP1, ULA1, CIT3, PDH1, YPR003C, HAL1, REC8, SUT2, CMR3, YPR015C, AGC1, SDD4, ATH1, YOP1, CSR2, JID1, FCY1, YPR063C,
YPR064W, MRL1, DIB1, MDM36, NVJ2, HOB2, THI22, CTR1, YPR127W, YPR148C, NCE102, SUE1, TPO3, TDA6, CUR1, KRE6, GPH1, DPM1, GDB1, QCR2, AQY1, HPA2, YPR196W, COX1, HED1,
SNR83, VAR1, GDH3, BDH2, BDH1, ACS1, FLC2, OAF1, BOL1, CLN3, CYC3, FUN19, SNC1, PMT2, PSK1, VPS8, ERP1, CDC15, PAU7, PRM9, MST28, YAT1, SWH1, FLO1, YAR064W,
YAR066W, YAR068W, PHO11, YBL113C, YBL111C, PAU9, MIX23, ECM21, ATP1, SCS22, HOI1, ALG3, SSA3, PRX1, MOH1, RRT1, COR1, ECM13, PET9, YBL029W, APN2, ACH1, GPI18, UGA2, DSF2,
GAL7, GAL10, GAL1, CHS3, SCO2, ETR1, EDS1, SCO1, ATP3, ZTA1, REG2, RFS1, YRO2, CNM1, ECM2, NRG2, TIP1, ALG14, YBR071W, HSP26, ECM8, SLM4, UBC4, TEC1, AAC3,
YBR085C-A, IST2, TOK1, GWT1, SIP4, ALY2, IML2, PRY1, JEM1, YJL070C, YHC3, IKS1, TDH1, SDH9, MHP1, IRC18, TAD2, KAR2, ECM19, NFT1, YPR204W, YAR009C, COQ21, YCL019W, YBR298C-A,
YCL012C, YDR034C-D, YDR034C-C, YDR210W-A, CSH1, YER053C-A, YER175W-A, YFL002W-A, YFL041W-A, YGR204C-A, YGR240C-A, YHL009W-B, YHR175W-A, YHR212W-A, YHR213W-A, YIR018C-A, YJL113W, YJL114W, LSO1, LLP1, YLR157C-B, YKL096C-B, DPA10, YLR342W-A, YLR410W-A,
ERI1, YML100W-A, YML039W, GIP2, YMR175W-A, CMC4, AMK1, YOL103W-B, YOL155W-A, MCO10, YOR032W-A, YOR192C-A, YOR343W-B, YOR343W-A, YOR376W-A, YRF1-8, YPL257W-B, COA2, YPL119C-A, YPL060C-A, YAL063C-A, YJL077W-B, SNR47, SNR61, SUP51,
YCL020W, YDR210W-B, YDR261W-A, YDR261W-B, YFL002W-B, YGR161W-A, YGR161W-B, YGR161W-C, YGR174W-A, YHR213W-B, YHR214C-D, YLR410W-B, YLR412C-A, YOR034C-A, YOR192C-B, YOR192C-C, YNCC0001C, YNCE0018W, YNCD0020W, MIN6, YBL100W-A, YBL100W-B, PWR1, COX26, MEO1,
MIN7, YCL048W-A, YDL022C-A, YJL077W-A, DPC7, YKL104W-A

RNA-seq analysis - WT vs TF Under-expression (indirect evidence; PMID 38529898). Strain HHY221. Condition: Grown at 30 °C in Yeast Extract-Peptone-Dextrose (YPD) medium with the addition of rapamycin (1µg/ mL) and mannose  (0.25M) for 4 h, in flocculating condition to Log Phase. Transcription factor gene underexpression. Genes positively regulated (1553):
TIM12, PHO5, YMC2, GRS1, MRPL36, OPY1, SHE3, CCZ1, BMT2, MAK5, SUP45, RPB5, CNS1, IFA38, SMY2, SWD3, RPS6B, RPS9B, RPL21A, MSI1, TAF5, KTR3, FTH1, ERV15, AME1,
NGR1, MET8, YBR220C, MCX1, PBP2, DAD3, YBR242W, GPX2, ISW1, ENP1, HIS7, DUT1, TRS20, POP4, TAE1, YPT10, TSC10, REI1, EFM2, CHK1, PAF1, DUG2, SSH1, APM3, CHA1,
VAC17, KRR1, SPB1, EMC1, SRO9, GFD2, RRP7, HIS4, FUS1, AGP1, LEU2, RER1, CIT2, CTO1, MAK32, RHB1, ELO2, RRP43, THR4, CTR86, PWP2, BUD31, RSA4, YCR090C, CDC50,
OCA4, RDS1, AAD3, PHO13, BRE4, GCS1, SHS1, TIM22, NOP6, UGA4, NHP2, GLE1, ACK1, MRPL11, TRM8, GGC1, ARF1, RBS1, PCL9, PAR32, GLT1, NRP1, FAP7, CDC36, ENT1,
SAS10, RPC53, NOP14, CCT4, BPL1, RPL35B, UBP1, EXP1, NUP84, TRM3, SNU23, SRP14, LUC7, YDL086W, SUB2, RPS16B, RPL13A, BRE1, AHK1, BDF2, SYO1, TSR1, RAD59, LHP1, SIT4,
PRP11, NAT1, PUS9, DBP10, NOP1, APC11, MCD1, NHP10, RMD1, KCS1, DAS2, FAL1, SES1, RPS11A, MRH1, ARO3, KRS1, RPC11, BAP3, VMS1, DET1, DBF4, MAK21, LCB2, RRG1,
DOS2, SNF11, PPH3, VPS41, RRP8, RRP1, ILT1, RLI1, ARX1, FOB1, MRPL1, VBA4, TRM1, DPB4, INO2, YDR124W, MRX16, YCF1, RGP1, HPR1, MTQ2, TAF12, EKI1, GIR2, HOM2,
ACL4, SEC1, TRM82, TAF10, SUP35, HMO1, NGG1, UBC1, ATC1, CCT6, RVB1, NUP42, MSS116, RKM2, EBS1, UME6, GCD6, TCP1, RAD9, YDR222W, HTB1, ADK1, LYS4, MRPL7, SNU56,
AMD2, MNN10, BTT1, CHL4, RKM4, PEX10, CIA1, RNH202, RRP45, PHM6, RTT103, SRP101, BFR2, PRO1, RSC3, HNT2, SRB7, SSF2, OMS1, HIM1, UTP4, YCG1, GPI8, RQC1, MRX8,
MRPS28, FCF1, YDR341C, MRP1, YPQ2, TRR1, BCP1, ESC2, ESF1, KEI1, DXO1, ARO10, UBA2, SPT3, SXM1, NCB2, UTP5, HPT1, ADE8, RRP17, ERD1, SYF1, RPL12B, RAD30, RPN9,
BNA7, TIF35, NPL3, DOT1, RPS17B, UTP6, RPS18A, YHP1, GUK1, RMT2, SDC1, RPL27B, TRS31, SNF1, SNM1, PHO8, RIB3, PUF6, SAM2, GIN4, YDR514C, SLF1, RBA50, PAD1, RMD6,
DLD3, CAN1, CIN8, POL5, RPL12A, VMA8, TCA17, RAD23, HYP2, MTC7, BUD16, URA3, EAF5, NPP2, EDC3, GIM4, NOP16, NUG1, TMA20, PRP22, BIM1, AFG3, SRB4, GCD11, CHO1,
ARB1, MXR1, SAH1, TPA1, HOM3, HIS1, FCY2, FCY22, VHR2, VTC1, ALD5, RPS24A, UTP7, GET2, TRP2, IES5, PUP3, PRS2, UBC6, RPS8B, NUP157, GLE2, KAP123, RPL23B, SCS2,
YCK3, DSE1, NSA2, LCP5, COM2, RPS26B, YER137C, EMP65, LSM5, SPT15, PEA2, UBP3, YER152C, MYG1, SPT2, RAD4, CCA1, GRX4, ECM32, FAU1, PUG1, AGP3, EMP47, FMP32, FET5,
STE2, BUD27, FRS2, GAT1, IES1, SMC1, SPB4, DEG1, LOC1, NIC96, SAD1, GCN20, IOC3, HIS2, CDC14, RPL2A, PHO4, RSC8, IRC5, OSW7, SAP155, IRC7, MNT2, FZF1, RTG2,
RAI1, GUS1, RTF1, TAD1, KAP114, DOC1, ADE57, TAN1, SHE10, VRG4, SDT1, COG1, YPT32, SPT16, KEX1, DSD1, ROK1, SUA5, YRB30, YIP5, YGL159W, CDC43, NUT1, ARO2, RPL9A,
TIP20, MRF1, YGL140C, PCL10, CEG1, RPS2, PRP43, SNF4, YGL114W, TAF6, NSA1, YGL108C, RMD9, ARC1, RPL28, LSG1, SRM1, NBP35, LIF1, MAD1, KXD1, DBP3, HNM1, RPL7A, RPB9,
MNP1, SGF73, MRH4, DUO1, GEP7, OLE1, ERV14, RNA15, HEM2, RPL24A, RPL30, CGR1, SCW11, CWH41, PIB2, ALK1, GET1, PDR1, LEU1, ERG26, EFM5, CUL3, PEX31, YGR017W, RPS25A,
ERV1, IMO32, TIM21, RPL26B, KSS1, BUD9, YGR050C, MUP1, ADE6, UPF3, SMD1, PRP38, GCD2, MRP13, RPL11B, PRP31, DRN1, VAS1, NOP7, VOA1, DAM1, SPT6, YGR117C, RPS23A, NUP57,
COG2, PPT1, ASN2, VSB1, UTP8, SYF2, CAF130, PRE9, ENP2, NAT2, RPL24B, CCM1, RSR1, CYS4, CHO2, MTR3, TIF4631, PUS6, MSM1, RBG2, TYS1, TFG1, HGH1, SKI6, ELP2,
PCT1, ADE3, SER2, YGR210C, SLI1, RPS0A, RSM27, AZR1, SMI1, PHO81, YHB1, SDA1, BRF1, NOP19, GCN5, TNA1, APL6, BUD32, MES1, FOL2, EFG1, RNH70, PXR1, UPA1, ZUO1,
CBP2, RPL8A, SNF6, NPR3, RPS20, OTU2, PRS3, MRP4, LAG1, RPL14B, TCD1, GPA1, RPL27A, DIA4, ARD1, DED81, YHR020W, MAS2, VMA16, YHI9, SLT2, PUT2, MSC7, YHK8, CIC1,
VMA22, RPP1, PAN5, SSZ1, RRP3, SSF1, DYS1, RRP4, TRM5, ERG7, OSH3, PTC7, SAM35, STE12, IPI1, RPF1, GAR1, MSR1, TRA1, GEP4, BIG1, CDC12, UBA4, TOM71, MSH1,
LSM12, CIA2, EPT1, YHS7, FUR1, NSG1, YCK1, SPL2, ARO9, RPL42B, DSE2, DCD1, CRP1, IMP3, PEX28, RTT107, KEL1, SOL3, DBP8, NMD3, ENO2, SVP26, SSP1, IKI1, LNP1,
EGD2, UTP9, RIX1, PPX1, RPS4B, BAT1, IMD2, YIL165C, NIT1, AIM20, MCM10, MLP2, ATG32, PAN6, CCT2, FLX1, RPL16A, FKH1, TAO3, RRT14, STH1, RHO3, HPM1, MOB1, DPH1,
BMT5, LYS12, RSM25, UTP25, SDS3, AIR1, THS1, SER33, RPS24B, SNP1, RPL34B, AGE2, APQ12, TED1, NOT3, CKA1, EMC5, IRR1, TIM44, RPB3, RPL2B, SNL1, BAR1, NAS2, CFD1,
YIL001W, DJP1, IST3, SQT1, DAL81, YVH1, DAL2, DCG1, DAL7, DAL3, IRC24, PEX2, NUC1, LAA1, ACO2, RPS22A, MNN11, ATP12, ATG27, RPL17B, ERG20, HAL5, FAR1, SSY5, RPA34,
SMT1, SFH5, TIF2, RPS21B, MRS3, URA2, GCD14, LSM1, ALB1, PHO86, CCT7, GZF3, UTP10, PAM16, GSH1, PHS1, CCT3, VTC4, RPC17, NOP9, CCT8, CTK2, SYS1, AVT1, MPP10,
MRX12, APL1, SUI2, GPI14, YJR015W, ILV3, CPR7, URB2, NUP85, POL32, RPA12, CCT5, YAE1, RFC2, HAM1, NPA3, HOC1, CDC11, YJR084W, EMC2, FIP1, JJJ3, RSM26, SOD1, ADO1,
IBA57, RPS5, EFM3, NMD5, SGM1, MCM22, TTI2, IML1, MGM101, RPS4A, BAT2, DAL5, URA1, YRA2, SAC1, TRP3, STE6, EMC3, PEX1, YKT6, DPH2, CNB1, SPE1, LOT5, PRS1,
RPL17A, SNU114, EBP2, TPK3, RPS27A, RSM22, SRP102, RPC25, LTV1, CTK1, APL2, PMU1, PGM1, SRP21, OAC1, ABF1, UTP11, HOT13, RRP14, TEF4, DHR2, PSG1, AAN1, STB6, NUP100,
MPE1, ANR2, PRI2, NFU1, YKL033W-A, MAE1, TFA1, TCD2, URA6, CDC16, MAK11, URB1, MRT4, RPL14A, MET14, MEH1, TOF2, RQT4, DBP7, RPC37, GCN3, BCH2, SET3, GMH1, SPO14,
DAL80, DID2, CAF4, GAP1, SHB17, RHO4, TRM2, TIF1, UTP30, LAS1, DRE2, MTD1, RPF2, DAD2, HBS1, MRPL20, OMA1, SRP40, RPL40B, MMP1, GTT2, RPL8B, ENT4, RIX7, SPA2,
SOF1, DRS1, NOC3, CMS1, SSL1, PAM18, RLP24, BRE2, PML1, MEU1, POM34, YEH2, SDO1, SED5, AAT2, RPL15A, RSC58, FCF2, SHM2, FRS1, SND2, FYV7, RPL10, EMP70, GEP5,
KIN2, ERG27, CDC45, REA1, YLR112W, AVL9, CFT2, DIP2, ZRT2, PUT1, DPH6, PEP3, STM1, ACS2, MAS1, RPS31, CBF5, SAM1, EMG1, MDL1, PEX13, PWP1, NOP56, SEC13, TUB4,
CDC123, CCC1, RSA3, UTP13, BNA5, GPN3, MAP1, CDD1, VPS63, DBP9, YSH1, NNT1, CTS1, YLR287C, GCD7, GSP1, HRI1, UBC12, IMH1, MRPL15, CDC3, TAD3, BUD6, SFH1, RPL38,
CHS5, RPS25B, NUP2, SGD1, RPL26A, TAL1, ADE13, DCR2, YLR363W-A, GRX8, ELO3, IKI3, REH1, VPS33, AFG2, BDF1, DUS3, DUS4, RPL31B, UTP21, VIP1, CDC73, YLR419W, URA4, TDA5,
IMD3, TSR2, LSM3, MRPL4, RPS1A, RPL6B, FPR4, SST2, GAB1, ERG13, ATR1, VAN1, CTK3, URA5, MDM1, NUP188, VPS9, YML096W, UTP14, ALO1, TDA9, DUS1, BET5, HMG1, FPR3,
RPL6A, COG8, POB3, ORC1, RPS1B, MFT1, OGG1, IMD4, YML053C, PRP39, CGI121, NDC1, RPS18B, RPS17A, APT1, OST6, YML018C, TRM9, SPT5, ERG6, GIS4, MIX17, AIM34, TAF4, ANY1,
CLU1, BUD22, STB4, MRPL3, PEX12, TAP42, HOF1, ARP9, CCS1, IOC4, ERB1, FAR3, RNA14, TVP18, ADH3, VBA1, NPL6, UTP15, ATP25, ILV2, FOL3, ASC1, RPL15B, STO1, SAS2,
ECM16, POM152, DPI35, RRB1, JLP2, RPL13B, RPS16A, SWP1, NUP53, CEP3, HOT1, GCV2, RPL36A, ERG2, ERG12, DML1, EFR3, FMP42, MTF1, RRP5, PEP5, TRI1, RNA1, RNT1, YHM2,
RPL20A, TIF11, SAP30, CUE1, PPA2, TMA23, RRN9, ABZ2, HAS1, JNM1, ADE4, ATM1, ADH2, PSE1, NIP1, UPA2, ELP6, TGL3, ADH6, YMR321C, RPD3, MDJ2, EGT2, ATP11, EMW1,
SKP2, KRI1, RPS19B, TRF5, PUS4, MID1, RFC3, MRPL10, ERG24, SEC2, PIK1, ORC5, LTO1, DSL1, FOL1, GIS2, TEX1, RAD50, RPA49, CRS1, SLA2, BNI4, CSL4, PDR16, URE2,
JJJ1, CNM67, SSU72, POP1, ADE12, IES2, RIO2, RTT106, GCR2, SRP1, KAR1, UBP10, IPI3, RPS3, NOP13, FMP41, BNI5, IBD2, RPL42A, NSG2, CUZ1, YCK2, GIM3, RPC31, MEP2,
AAH1, NAM9, EAF7, YNL134C, KRE33, NRK1, NMA111, TOM70, NCS2, DMA2, RPC19, DBP2, NOP15, MET4, POL1, AVT4, OCA1, RPS7B, YNL095C, NST1, RHO2, SNN1, SWS2, IMP4, RNH201,
RPL9B, SUN4, AQR1, GCD10, NOP2, ARP5, SNI445, SLM2, YNL046W, COG6, GPI15, SIW14, EFM6, RCM1, HDA1, PUB1, PYP1, HRB1, RLP7, DOM34, RPC34, URK1, SMM1, ACC1, TIM23,
ARE2, ATP23, YNR021W, MPP6, BUD17, ZNG1, SSK2, PPG1, DBP6, MVD1, AGA1, TRM112, YNR048W, LYS9, BRE5, POP2, NOG2, ESF2, PUL3, DSE4, AAD15, DCP1, SPT20, CTR9, NOP8,
RRP40, PPM2, ARG8, CDC33, PFK27, YGK3, RPL25, TRM11, RPS19A, MCH4, PTH4, ZEO1, ITR2, TPT1, WRS1, RFC4, TRM10, YPQ1, ADH1, REX4, BRX1, MDM20, NBA1, NUF2, HST1,
RTG1, APM4, PRS5, ARG1, GPM3, PSH1, SPE2, GSH2, PEX15, NGL1, NOP12, MSE1, TSR4, DIS3, TAT2, HTZ1, RCL1, TOP1, PFA4, IZH2, RRP6, UTP23, TSR3, SFM1, DBP5,
RAT1, NOB1, ASE1, CKA2, BUD21, TMA46, RKI1, RPS7A, RAS1, LEU9, TRS33, RPO31, LEO1, ORT1, ARP8, THI80, ELG1, PNO1, MRPL23, SLP1, SME1, YRR1, GET4, SWT1, GLN4,
MED4, SYC1, SER1, TOA1, SLK19, LIP5, MCA1, NOC2, NPT1, SAS5, RUD3, RFC1, MCT1, RPB8, RPL33B, ABP140, MET7, PUS7, ESA1, ENV9, TMA16, NAT5, SEC63, GCD1, GPN2,
DSE3, PNT1, FSF1, YTM1, CAF20, RFM1, PLP2, YOR283W, RRP36, RPS10A, RRS1, UAF30, RAX1, RRG7, SNU66, NOP58, RPL20B, GNT1, PRO2, FRT1, MYO2, ALA1, RPA43, RPA190, YOR342C,
TYE7, REV1, MNE1, SNX3, PRT1, RPS12, GPB1, SAM3, SAM4, KAR9, PLC1, DIM1, DIP5, KEL3, HFI1, RPL36B, RBD2, SRP68, YAR1, SUI3, RVB2, NSL1, FAS2, CET1, ALG5,
BMS1, LEA1, PUS1, NIP7, SRP72, TYW1, AFT2, ETL1, RPL7B, APL5, RSA1, RTT10, CBC2, MEX67, SVS1, YPL162C, BEM4, CDC60, AIM44, TGS1, ATG5, NOP53, NAN1, MRP51, IDI1,
CAR1, YPL108W, SYH1, FMP30, ELP4, MSY1, NOG1, RPS6A, YPL088W, ELP3, SEN54, RPS9A, RPL21B, BTS1, TIM50, KTR6, OAZ1, MNN9, DIG1, NOP4, MET31, EGD1, TRM44, SUV3, MET12,
ULP1, VTC3, CTF19, RRP12, RQC2, TFC8, HAT1, RPA135, RLF2, NTO1, HTS1, ARP7, GLN1, TIF5, MCM16, TAH18, MAK3, YMC1, ARO7, UBA3, ISA2, SPE3, YPR071W, TKL1, SRP54,
YPR089W, RPL11A, RPC40, MRD1, MRI1, CLB2, YLH47, NAT3, RPS23B, SPN1, RRP9, MEP3, LOA1, KAR3, RRP15, NOC4, ASN1, SGV1, ORC4, TIF3, MET16, JIP5, BSP1, VPS4, BET2,
PRP4, HDA3, PZF1, RPO26, RPC82, OPT2, SGE1, CNE1, SPC72, ERV46, YAL037W, RBG1, FUN12, POP5, MAK16, ATS1, FUN30, DEP1, CYS3, SWC3, SPO7, EFB1, TFC3, NUP60, SEN34,
BUD14, ADE1, RTG3, BNA4, BRN1, MRX3, RPL32, MAP2, RPL23A, NUP170, ILS1, RPS8A, AST1, PRS4, UBP13, PTH2, SAS3, PIN4, PSY4, FUI1, URA7, YBL036C, POL12, HEK2, YBL028C,
RPL19B, NCL1, HAP3, POP8, ALK2, HTA2, HTB2, RER2, FLR1, HHF1, HHT1, KAP104, FUR4, CDS1, HMT1, CST26, QDR3, RPS11B, REB1, PRP6, TRM7, RDH54, RPG1, SPT7, RPL19A,
RFC5, POL30, TRL1, ARP4, PRY3, UTP18, NUP82, BNA3, TIM54, MTR4, NSP1, LOH1, HCA4, YBR219C, YBL005W-B, SNR19, RDN18-2, RDN25-2, SNR17B, YDR170W-A, YDR524C-B, ITS2-1, SNR190, RDN5-6, RDN58-2,
YKL068W-A, RDN37-2, YLR154C-G, YLR285C-A, NME1, YMR045C, SNR10, YNL284C-A, ITS1-1, YBL005W-A, SNR30, SNR37, SNR42, SNR5, SNR63, YMR046C, RPR1, SCR1, SRG1, RUF20, FMP49, RDN5-1, RDN58-1, RDN5-2, RDN5-3,
RDN5-5, RDN18-1, RDN25-1

RNA-seq analysis - WT vs TF Under-expression (indirect evidence; PMID 38529898). Strain HHY221. Condition: Grown at 30 °C in Yeast Extract-Peptone-Dextrose (YPD) medium with the addition of mannose (final concentration = 0.25M) for 4 h, in non-flocculating condition to Log Phase. Transcription factor gene underexpression. Genes positively regulated (1731):
PBY1, RXT2, FES1, EXO84, SIF2, CBP6, GRS1, TFC1, OPY1, SHE3, CCZ1, HSL7, YBR138C, BMT2, MAK5, MRPS9, TBS1, SPP381, RIB7, RPB5, CNS1, AMN1, EXO5, SMY2, FZO1,
RIM2, TAF5, MCM7, NGR1, MET8, MCX1, PBP2, ABD1, YBR242W, GPX2, ISW1, ENP1, HIS7, DUT1, MTC4, TAE1, SHM1, YPT10, REI1, SLM6, EFM2, CHK1, RIF1, PPS1, PAF1,
DUG2, APM3, SNF5, CHA1, VAC17, MRC1, SPB1, LRE1, EMC1, GFD2, RRP7, HIS4, BIK1, BUD3, GBP2, SGF29, SAT4, POL4, MAK32, SNT1, RRP43, PHO87, TAF2, RSC6, CTR86,
PWP2, RAD18, RSA4, SRB8, MSH3, CDC39, CDC50, RDS1, LRG1, ADY3, MFG1, BRE4, GCS1, SHS1, TIM22, NOP6, CWC2, ACK1, MRPL11, TRM8, ASF2, UFD2, RBS1, PCL9, GID12,
AIR2, DLD1, PAR32, GLT1, NRP1, CDC9, ENT1, STE7, SAS10, RPC53, NOP14, COP1, CCT4, UBP1, YFH1, CYK3, NUP84, ATG20, TRM3, PHO2, QRI1, POL3, RPN6, ASM4, LUC7,
SUB2, RPL13A, VAM6, BRE1, AHK1, BDF2, UBC9, SYO1, TSR1, USO1, MBP1, PSA1, LHP1, SIT4, MTF2, PRP11, SIR2, NAT1, GPR1, SLM3, DBP10, MPS1, RPN4, SLX5, MCD1,
RMD1, SOK1, KCS1, FAL1, SES1, NSI1, VPS54, REG1, MRH1, ARO3, EHD3, KRS1, BAP3, VMS1, DBF4, YOS9, MAK21, SNF11, PPH3, VPS41, PDC2, RRP8, RRP1, ARX1, STE5,
MRPL1, TRM1, DPB4, MTC5, MRX16, YCF1, RGP1, HPR1, DOP1, TAF12, SWI5, EKI1, NUM1, GIR2, SAC3, ACL4, SEC1, TRM82, SEC5, STB3, SEC7, SUP35, ARG82, HMO1, RSM24,
NGG1, SCC2, CDC1, CCT6, SLY1, RVB1, MSS116, REF2, CBS2, RKM2, EBS1, UME6, GCD6, RAD9, MFB1, YDR222W, HTB1, ADK1, SIR4, PCF11, IVY1, LYS4, SEC26, YDR239C, SNU56,
PRP28, MNN10, HEL2, CIA1, DON1, RNH202, RRP45, PHM6, MRX10, GCN2, SRP101, MHR1, BFR2, PRO1, CFT1, RSC3, HNT2, SUM1, TFB1, SSF2, PIB1, RAD34, MRPL35, UTP4, YCG1,
YSP2, IRC3, SWR1, MSN5, MRPS28, YDR341C, SVF1, MRP1, ATP22, SBE2, TRR1, SPC110, EAF1, BCP1, ESC2, ESF1, BCS1, ARO10, UBA2, SPT3, SXM1, NCB2, UTP5, HPT1, TRS120,
ADE8, RRP17, YDR415C, SYF1, RAD30, SIP1, SNX41, TIF35, CYM1, NPL3, DOT1, YDR444W, ADA2, UTP6, TOM1, STP1, SPP41, PKH3, TRS31, PRP3, SNF1, SNM1, PEX29, DIG2, PHO8,
VPS52, VPS72, RSM28, VPS3, PUF6, LCD1, SAM2, GIN4, YDR514C, SLF1, RBA50, RMD6, DLD3, CIN8, POL5, VMA8, RML2, RAD23, HYP2, MTC7, YEL025C, GEA2, URA3, EAF5, EDC3,
NOP16, NUG1, TMA20, SEC3, PRP22, BIM1, AFG3, SRB4, GCD11, YPT31, FIR1, ARB1, MXR1, SAH1, TPA1, JHD1, HIS1, RPL34A, PCL6, VHR2, ARG56, ALD5, MRX1, UTP7, AIM10,
TRP2, MET6, TSC11, NUP157, GLE2, TMN3, BOI2, GLO3, YCK3, DSE1, LCP5, SAK1, COM2, PMD1, EMP65, SPT15, UBP3, OXA1, MYG1, COG3, SPT2, CHD1, CCA1, RPH1, RAD3,
BRR2, RAD24, GRX4, ECM32, ISC10, FAU1, YRF1-2, YFL067W, YFL065C, SWP82, FMP32, MOB2, MIL1, BUD27, FRS2, IES1, SMC1, SPB4, DEG1, NIC96, SAD1, GCN20, UBP6, IOC3, AIP5,
FAB1, HIS2, CDC14, SMC2, RRT5, QCR6, PHO4, RSC8, IRC5, OSW7, SAP155, RMD8, IRC7, MNT2, RTG2, GUS1, RTF1, KAP114, CSE1, HAP2, MTO1, YGL235W, ADE57, SEC15, TAN1,
SHE10, SDT1, COG1, KIP3, CLG1, VAM7, NCS6, YPT32, SPT16, CHC1, KEX1, MCM6, MDS3, GCN1, HOS2, XRN1, NUP49, ROK1, SPO74, SUA5, YRB30, CDC43, NUT1, INO80, ARO2,
RPL9A, TIP20, MRF1, YGL140C, SEC27, SNT2, CEG1, RSM23, NAB2, PRP43, COQ8, CDC20, SLD3, TAF6, NSA1, CUE3, RMD9, MLC1, ARC1, YGK1, LSG1, SRM1, SPC105, NUP145, LIF1,
MF(ALPHA)2, MAD1, DBP3, HNM1, RPL7A, MPS2, RPB9, SGF73, MRH4, YBP2, GEP7, SDS23, TIF4632, DST1, YGL034C, SCW11, CWH41, PIB2, ALK1, ATE1, PUF4, PDR1, LEU1, ERG26, EFM5,
CUL3, ECT1, MCY1, EAT1, YGR017W, YGR018C, IMO32, TIM21, BUD9, TFC4, YGR050C, YGR054W, MUP1, RSC1, ADE6, ENV11, PAC10, SLX9, GCD2, MRP13, NNF2, UTP22, PRP31, DRN1, VAS1,
ESP1, MDR1, NOP7, CLB1, DAM1, SPT6, NUP57, PPT1, VSB1, UTP8, ENP2, CCM1, CYS4, PTI1, CHO2, MTR3, TIF4631, GTR2, TRS65, MSM1, RBG2, PBP1, TYS1, TFG1, HGH1,
PDX1, SKI6, YPP1, ELP2, PCT1, CIR1, SER2, YGR210C, ZPR1, RSM27, CCH1, CRM1, MRPL9, AZR1, SMI1, PHO81, YHB1, MIC26, SDA1, CPD1, NOP19, GCN5, MTM1, APL6, MES1,
YTA7, SLH1, TAF1, RNH70, PXR1, ZUO1, CBP2, RPL8A, ECM29, SNF6, NPR3, OPI1, APM2, OTU2, STE20, MRP4, TCD1, GPA1, DIA4, VPS29, ARD1, YHR020W, MYO1, RPN1, YHI9,
SLT2, PUT2, BCD1, CUP1-1, CUP1-2, RPP1, PAN5, SSZ1, RRP3, SSF1, TRM5, ERG7, OSH3, PTC7, NMD2, IRE1, KSP1, STE12, IPI1, RPF1, GAR1, MSR1, TRA1, BIG1, SBE22,
CDC12, TOM71, SET1, MSH1, LSM12, CIA2, YHS7, FUR1, ARP1, YCK1, ARO9, DSE2, DCD1, CRP1, SKG6, PEX28, SPO12, RTT107, LAM1, KEL1, DNA2, PRP8, CDC23, MTG2, DBP8,
NMD3, SPC97, KOG1, LNP1, EGD2, UTP9, RIX1, RPN10, PPX1, RPS4B, SKN7, BAT1, IMD2, YHR219W, YIL163C, AIM20, UBP7, MCM10, MLP2, SLN1, SSL2, CCT2, FKH1, ASG1, TAO3,
MET18, STH1, NUP159, MOB1, SHQ1, PRK1, LYS12, YIL092W, UTP25, AIR1, THS1, RCI37, RPN2, SER33, MAM33, SEC6, SNP1, PCL7, AGE2, PKP1, NOT3, CST6, CKA1, ULP2, IRR1,
TIM44, RPB3, VID28, MNT3, INP51, YIL001W, AIM21, DJP1, DSN1, DAL81, YVH1, DCG1, DAL7, DAL3, IRC24, PEX2, NUC1, LAA1, ECM25, ACO2, UBP12, ATP12, ATG27, SWI3, SET2,
ERG20, HAL5, RPA34, SMT1, SFH5, TRK1, SPT10, GCD14, MTC1, ALB1, ASF1, MDV1, CCT7, GZF3, UTP10, GSH1, LSB6, SAP185, MRPL49, BCK1, MPS3, CCT3, NOP9, CCT8, MPP10,
MRX12, APL1, SUI2, ILV3, GEA1, CPR7, RAV1, HUL4, GEF1, URB2, NUP85, POL32, TAH11, CYC1, OSM1, BFA1, HIT1, CCT5, TOR1, RFC2, HAM1, NPA3, HOC1, CDC11, YJR084W,
BIR1, GRR1, BUD4, FIP1, YJR098C, RSM26, YMR1, IBA57, EFM3, NMD5, SGM1, MET5, IML1, HIR3, MGM101, BAT2, DAL5, URA1, OXP1, DOA1, SAC1, TRP3, UBA1, STE6, LOS1,
EAP1, TOR2, MIA40, MST1, DPH2, SPE1, LOT5, COY1, SNU114, EBP2, NNK1, KKQ8, TPK3, RSM22, DBR1, LTV1, CTK1, MRPL31, APL2, PMU1, PGM1, YPK1, RRN3, OAC1, VPH2,
SBA1, RAD27, ABF1, SLD2, HSL1, BUD2, CAB3, CYT2, RRP14, SMY1, DHR2, NUP100, MPE1, DEF1, ASK1, ANR2, SPC42, VPS24, TTI1, IXR1, MAE1, TFA1, TCD2, PAN3, URA6,
CDC16, MAK11, SPT23, HCS1, URB1, PRP40, BYE1, PAP1, MRPL13, MEH1, RSC4, TOF2, ALY1, DBP7, RPC37, GCN3, BCH2, SAP190, SET3, SPO14, DAL80, CAF4, KAE1, DYN1, RHO4,
TRM2, UTP30, OAF3, MET1, DRE2, SIS2, VPS501, TRZ1, MTD1, RPF2, NUP133, DAD2, HBS1, PRP16, SRP40, MLP1, SKG1, ENT4, PRP19, RIX7, YLL032C, SSA2, SPA2, BPT1, SOF1,
PSR1, DRS1, SFI1, RTT109, DNM1, NOC3, CMS1, SSL1, SSK1, PAM18, RLP24, PPR1, MEU1, YEH2, IRC25, UBR2, SED5, RPL15A, RAD5, RSC58, RIC1, STU2, MLO50, IES3, MNL2,
FRS1, RPL22A, PET309, MEF1, RGR1, LAM6, SIC1, SMC4, IOC2, KIN2, HRT3, ERG27, CDC45, REA1, YLR112W, AVL9, CFT2, CLF1, DIP2, NHA1, DPH6, PEP3, STM1, ACS2, YLR159W,
MAS1, UPS2, TAG1, CBF5, VTA1, SWI6, TOS4, EMG1, MDL1, MMR1, PEX13, UPS1, PWP1, NOP56, SEC13, CDC123, CCC1, UTP13, IFH1, FAR10, LIP2, GPN3, MAP1, IRC20, RCK2,
YLR257W, YCS4, DBP9, YSH1, NNT1, CTS1, GUF1, GSP1, STT4, IMH1, CDC3, BUD6, MMS22, SFH1, CHS5, RPS25B, NUP2, SGD1, RSC2, YLR358C, ADE13, VPS38, STE11, GRX8, ROM2,
VID22, NAM2, SMC6, IKI3, VAC14, AFG2, SKI2, BDF1, DUS3, DUS4, RPL31B, UTP21, VIP1, CDC73, YLR419W, DCK1, SPP382, TUS1, CRN1, SEN1, IMD3, CNA1, TSR2, MRPL4, SEC39,
SIR3, RPL6B, FPR4, LEU3, PDP3, YRF1-4, YML133C, TUB3, ATR1, VAN1, TAF8, DAT1, BUL2, ZDS2, SEC65, MDM1, NUP188, ARG81, VPS9, YML096W, RAD10, UTP14, UFO1, YML082W, TDA9,
DUS1, HMG1, RPL6A, COG8, POB3, SMA2, ORC1, OGG1, IMD4, YML053C, SUR7, PRP39, CGI121, AMD1, SRC1, NDC1, UNG1, YML018C, PSP2, PPZ1, UBX2, SPT5, ERG6, GIS4, CDC5,
MIX17, AIM34, CLU1, BUD22, MRPL3, FAR8, HOF1, ARP9, CCS1, MCM1, IOC4, NUP116, ERB1, SAM37, RNA14, SOV1, MOT3, PDS5, NAM7, SEG1, YTA12, NPL6, AIP1, UTP15, ATP25,
ILV2, MYO5, FOL3, SPC24, YMR122C, STO1, ECM16, POM152, RRB1, TIF34, NUP53, DNF3, MME1, MLH1, SSO2, RTP1, GCV2, GYL1, RPL36A, ERG2, HFA1, ERG12, DML1, EFR3, CEF1,
SKY1, TRS130, ESC1, ERG8, MRE11, TAF7, RRP5, PEP5, RNH1, RNA1, BCH1, CUS1, COA6, PET111, TRM732, PPA2, PRP24, RRN9, ZDS1, BUL1, FCP1, AEP2, RIT1, DSS1, HSH155,
HAS1, HER2, JNM1, ADE4, ATM1, YME2, PSE1, NIP1, TGL3, RPD3, PEX6, EGT2, PFS2, ATP11, EMW1, SKP2, KRI1, YPT11, TRF5, CLA4, MON2, MRX6, PUS4, RFC3, PCL1,
SEC21, MRPL10, SEC2, BNI1, PIK1, POL2, ORC5, LTO1, SIP3, FOL1, TEX1, MRPL17, RAD50, CRS1, SLA2, SIN4, BNI4, CSL4, PDR16, URE2, JJJ1, CNM67, SQS1, ATG4, POP1,
MGS1, RAP1, VID27, RIO2, RTT106, SPS18, PSY2, GCR2, SRP1, KAR1, UBP10, IPI3, NOP13, SKO1, BNI5, RIA1, CBK1, NSG2, YCK2, INN1, RPC31, MEP2, AAH1, YNL140C, THO2,
SRV2, NAM9, EAF7, KRE33, FAR11, NMA111, TOM70, NCS2, DCP2, DBP2, CYB5, NOP15, MET4, POL1, AVT4, MIC27, RAS2, RPS7B, NST1, TOP2, MKT1, SAL1, PMS1, NIS1, MKS1,
IMP4, MSK1, RNH201, FKH2, SUN4, GCD10, NOP2, ARP5, SNI445, SLM2, COG6, BDP1, BCL1, HHT2, HHF2, FAP1, HDA1, PUB1, MRP7, HRB1, RLP7, DOM34, LRO1, PRP2, URK1,
SMM1, ACC1, ARE2, ATP23, SNF12, ZNG1, SSK2, ABZ1, DBP6, MRX15, MVD1, PET494, FPK1, YNR048W, LYS9, BRE5, POP2, NOG2, ESF2, DSE4, DCP1, SPT20, CTR9, NOP8, PPM2,
ARG8, RTC1, HRP1, RRI2, MSN1, PAP2, ZEO1, ITR2, SDD3, WRS1, MSH2, AVO1, BRX1, MDM20, NBA1, NUF2, HST1, RTG1, RIB2, CRT10, ARG1, GPM3, PSH1, GSH2, NOP12,
SMC5, MSE1, MDM38, IFM1, TSR4, DIS3, TOS7, TLG2, RCL1, TOP1, SIN3, RRP6, UTP23, TSR3, YOR008C-A, ROD1, HST3, BUB3, HIR2, WHI2, DBP5, RAT1, NOB1, SGT1, SLD7,
CKA2, RPL3, CYT1, VPS5, VAM10, SGO1, SKI7, BUD21, DIA2, YVC1, PTC5, TMA46, CMR2, ARF3, RKI1, RAS1, PIN2, RGS2, LEU9, INP53, TFC7, CEX1, AZF1, RPO31, RTC5,
RIO1, LEO1, UBP2, ADE2, SFL1, ARP8, PNO1, MDM32, MRPL23, RPB2, SLP1, PET123, SME1, MTR10, SEY1, GLN4, YRM1, SER1, MSB1, ULS1, TOA1, SLK19, LIP5, MCA1, MRM1,
GEP3, NOC2, RET1, NPT1, MGM1, RUD3, RFC1, STE13, MCT1, MKK1, KIN4, ABP140, MET7, SSP2, ESA1, ENV9, TRE2, CDC31, GCD1, GPN2, DSE3, PNT1, HRK1, FSF1, YTM1,
CAF20, HEM4, SNF2, RRS1, ISW2, SNU66, NOP58, LDB19, PRO2, FRT1, MYO2, MIP1, VMA4, MRS2, ALA1, RPA43, RPA190, YOR342C, REV1, MNE1, MSC6, GDS1, SNX3, PRT1, MRS6,
GPB1, NDD1, YRF1-7, MDL2, KAR9, PLC1, DIM1, DIP5, KEL3, CUB1, APM1, CLN2, BBP1, HFI1, SRP68, IQG1, RVB2, SSO1, FAS2, CET1, ALG5, PCL8, BMS1, CBP3, PUS1,
SRP72, RKM1, TYW1, CSM4, ETL1, RPL7B, APL5, RTT10, TCO89, CBC2, MRPL40, MEX67, SVS1, BEM4, CDC60, AIM44, TGS1, PRP46, NOP53, TAF14, HHO1, NAN1, KAP120, TFB2, MRP51,
IDI1, BEM3, YPL108W, SYH1, MSD1, FMP30, ELP4, MSY1, NOG1, ELP3, SEC16, BRO1, SEN54, MOT1, RPS9A, YPL080C, RPL21B, YTA6, MUK1, RGL1, TIM50, MFM1, KTR6, DIG1, NOP4,
ISM1, MET31, SVL3, TRM44, SUV3, SKS1, MET12, RAD1, ULP1, SWI1, RRP12, RQC2, CHL1, TFC8, AEP3, RPA135, RLF2, MCM4, EAF3, YME1, CCL1, APL4, NTO1, SRO7, HTS1,
ARP7, GLN1, TIF5, PUF2, TAH18, SEC8, BRR1, ARO7, HOS1, NOT5, TKL1, YPR084W, SRP54, YPR089W, SYT1, FHL1, COG4, ISR1, RPC40, DBF20, MRD1, RRG8, MRI1, CLB2, CLB5,
YLH47, SCD6, SPN1, CTF4, RRP9, MEP3, LOA1, TAZ1, KAR3, RRP15, ASN1, URN1, SGV1, TIF3, MMS1, MET16, NUT2, JIP5, BSP1, VPS4, CSA1, DPB2, HDA3, ATG13, PZF1,
SKI3, RPC82, YPR203W, HRA1, SPC72, GCV3, CDC24, RBG1, FUN12, GIP4, MYO4, DRS2, MAK16, LTE1, ATS1, FUN30, NTG1, DEP1, SWC3, MDM10, EFB1, TFC3, NUP60, RFA1, BUD14,
ADE1, KIN3, PKC1, SEA4, RTG3, BNA4, BRN1, MRX3, MAP2, TEL1, BOI1, CDC27, PET112, NUP170, ILS1, AST1, UBP13, KIP1, TOD6, SAS3, PIN4, EDE1, PSY4, URA7, MRPL16,
APL3, POL12, STU1, HEK2, SHE1, RPL19B, NCL1, MCM2, PIM1, RRN6, SCT1, ALK2, HIR1, SLA1, UTP20, HTA2, HTB2, RER2, COQ1, HHF1, HHT1, KAP104, YPK3, RKM3, HMT1,
CHS2, QDR3, TCM62, REB1, PRP6, UBP14, AKL1, ORC2, TRM7, RPG1, SPT7, RPL19A, IST2, POL30, SRS2, ARG3, TRL1, ARP4, SCP160, PRY3, NET1, APQ13, SMC3, ARG2, UTP18,
MRPL8, NUP82, BNA3, ZAP1, TIM54, MTR4, RTT101, NSP1, NUP192, HCA4, VPS53, YPR204W, YBL005W-B, YDR170W-A, RUF5-2, YJL113W, YKL068W-A, YLR285C-A, YMR001C-A, YML054C-A, YMR030W-A, YMR045C, SLO1, YBL005W-A, SNR63,
YMR046C, NAG1, MIN9, RUF5-1, YHR054C-B, YHR052C-B

Systematic name: YBR112C
Product: transcription regulator CYC8
